EPC1: innate immunity interactions
Curated in InnateDB. Organism: Homo sapiens.

- E2F6 physically interacts with EPC1 (physical interaction). coimmunoprecipitation, fibroblast, lung fibroblast cell line, PMID 15536069
- EPC1 physically interacts with DMAP1 (physical interaction). tandem affinity purification, epithelial cell, cervical cancer cell line, PMID 14966270
- EPC1 physically interacts with Hopx (physical interaction). anti tag coimmunoprecipitation, embryonic kidney cell line, PMID 17192267
- EPC1 physically interacts with TRIM27 (physical interaction). two hybrid, PMID 10976108; anti tag coimmunoprecipitation, embryonic kidney cell line, PMID 10976108
- EPC1 physically interacts with Trim27 (physical interaction). pull down, testis, PMID 11779184
- HOPX physically interacts with EPC1 (physical interaction). two hybrid, PMID 17192267; anti tag coimmunoprecipitation, embryonic kidney cell line, PMID 17192267
- ING3 physically interacts with EPC1 (physical interaction). anti tag coimmunoprecipitation, embryonic kidney cell line, PMID 14966270
- KAT5 physically interacts with EPC1 (physical interaction). tandem affinity purification, epithelial cell, cervical cancer cell line, PMID 14966270